CHRNA6+CHRNB3+CHRNB4
Organism: Homo sapiens

Ligands in cell-cell communication lists:
1. Acetylcholine (made or released through CHAT): listed by CellPhoneDB v5; Signaling by Acetylcholine; ligand-receptor
2. CHAT (Choline O-acetyltransferase): listed by OmniPath ligrecextra